MNXR101182: Lysophospholipase L2 (acyltransferase, 2-acyl-glycerophosphoglycerol, n-C18:1)

Reaction: sn-glycero-3-phospho-(1'-rac-glycerol) + Acyl phosphatidylglycerol (n-C18:1) = 2-Acyl-sn-glycero-3-phosphoglycerol (n-C18:1) + Phosphatidylglycerol (dioctadec-11-enoyl, n-C18:1)
Mass and charge balanced.
Compounds:
- sn-glycero-3-phospho-(1'-rac-glycerol) (MNXM1106891; chebi:84515), C6H14O8P, charge -1, SMILES O=P([O-])(OCC(O)CO)OC[C@H](O)CO
- Acyl phosphatidylglycerol (n-C18:1) (MNXM7023; biggM:apg181), C60H110O11P, charge -1, SMILES CCCCCCC=CCCCCCCCCCC(=O)OCC(O)COP(=O)([O-])OCC(COC(=O)CCCCCCCCCC=CCCCCCC)OC(=O)CCCCCCCCCC=CCCCCCC
- 2-Acyl-sn-glycero-3-phosphoglycerol (n-C18:1) (MNXM3455; biggM:2agpg181), C24H46O9P, charge -1, SMILES CCCCCCC=CCCCCCCCCCC(=O)OCC(O)COP(=O)([O-])OCC(O)CO
- Phosphatidylglycerol (dioctadec-11-enoyl, n-C18:1) (MNXM731815; biggM:pg181), C42H78O10P, charge -1, SMILES CCCCCCC=CCCCCCCCCCC(=O)OCC(COP(=O)([O-])OCC(O)CO)OC(=O)CCCCCCCCCC=CCCCCCC

The same reaction in each source database:
- BiGG LPLIPAL2ATG181 (Lysophospholipase L2 (acyltransferase, 2-acyl-glycerophosphoglycerol, n-C18:1)): Acyl phosphatidylglycerol (n-C18:1) + Glycerophosphoglycerol = 2-Acyl-sn-glycero-3-phosphoglycerol (n-C18:1) + Phosphatidylglycerol (dioctadec-11-enoyl, n-C18:1)
